A Novel 3-Hydroxysteroid Dehydrogenase That Regulates Reproductive Development and Longevity
A Novel 3-Hydroxysteroid Dehydrogenase That Regulates Reproductive Development and Longevity. Joshua Wollam, et al. PLoS Biol. 2012 Apr;10(4):e1001305. PMC3323522, F7

(A) A revised model of the dafachronic acid biosynthetic pathway from dietary cholesterol, with newly identified activities shown in red. Although dhs-16 is required for lathosterone production, mutant animals still produce low levels of Δ7-DA. An alternative pathway for Δ7-DA synthesis is therefore likely. In addition, hsd-1 is not required for 4-cholesten-3-one production as previously proposed, but may be involved in producing alternative dafachronic acids. These ligands may have complex regulation and influence the synthesis of one another. Comparison to mammalian bile acid synthesis (right) reveals conserved aspects of bile acid biochemistry. Nematode and mammalian bile acid synthesis involves modification at the 7-position (shown in pink), which speculatively may partition cholesterol towards bile acid synthesis, and in both pathways oxidation of the 3-alchohol and oxidation of the sidechain at the 27-position occurs (shown in orange). (B) Model of hormonal feedback on hypodermal daf-9::gfp expression. (i) Stressful environmental conditions result in downregulation of IIS and TGF-β signaling, suppression of DA synthesis, and hypodermal daf-9 expression by the DAF-12/DIN-1 repressor complex, resulting in dauer formation. (ii) Moderately stressful environments result in modest downregulation of dauer signaling pathways and DA synthesis, with compensatory upregulation of hypodermal daf-9, allowing for reproductive development. (iii) In favorable environments with low levels of stress, active IIS and TGF-β signaling results in ample DA production, with low expression of hypodermal daf-9. Note it is unknown whether DAF-12 regulates daf-9 directly or indirectly.

Automatic matches of the figure's words to Homo sapiens gene names (unchecked): CYP7A1, HSD3B7, CYP27A1
